Equation: L-aspartate + acetyl-CoA = N-acetyl-L-aspartate + CoA + H(+)
Left side:
- L-aspartate [L-aspartate(1−)]: CHEBI:29991; formula C4H6NO4, charge -1; SMILES [NH3+][C@@H](CC(=O)[O-])C(=O)[O-]
- acetyl-CoA [acetyl-CoA(4−)]: CHEBI:57288; formula C23H34N7O17P3S, charge -4; SMILES CC(=O)SCCNC(=O)CCNC(=O)[C@H](O)C(C)(C)COP(=O)([O-])OP(=O)([O-])OC[C@H]1O[C@@H](n2cnc3c(N)ncnc32)[C@H](O)[C@@H]1OP(=O)([O-])[O-]
Right side:
- N-acetyl-L-aspartate [N-acetyl-L-aspartate(2−)]: CHEBI:16953; formula C6H7NO5, charge -2; SMILES CC(=O)N[C@@H](CC(=O)[O-])C(=O)[O-]
- CoA [coenzyme A(4−)]: CHEBI:57287; formula C21H32N7O16P3S, charge -4; SMILES CC(C)(COP(=O)([O-])OP(=O)([O-])OC[C@H]1O[C@@H](n2cnc3c(N)ncnc32)[C@H](O)[C@@H]1OP(=O)([O-])[O-])[C@@H](O)C(=O)NCCC(=O)NCCS
- H(+) [hydron]: CHEBI:15378; formula H, charge 1; SMILES [H+]
Reaction SMILES (left to right): [NH3+][C@@H](CC(=O)[O-])C(=O)[O-].CC(=O)SCCNC(=O)CCNC(=O)[C@H](O)C(C)(C)COP(=O)([O-])OP(=O)([O-])OC[C@H]1O[C@@H](N2C=NC3=C2N=CN=C3N)[C@H](O)[C@@H]1OP(=O)([O-])[O-]>>CC(=O)N[C@@H](CC(=O)[O-])C(=O)[O-].CC(C)(COP(=O)([O-])OP(=O)([O-])OC[C@H]1O[C@@H](N2C=NC3=C2N=CN=C3N)[C@H](O)[C@@H]1OP(=O)([O-])[O-])[C@@H](O)C(=O)NCCC(=O)NCCS.[H+]
Status: approved, chemically balanced.
Specific form of: an L-alpha-amino acid + acetyl-CoA = an N-acetyl-L-alpha-amino acid + CoA + H(+) (RHEA:83863)

Enzymes curated in Swiss-Prot (5 proteins, 5 organisms):
- Homo sapiens (Human): ASPNAT (Q8N9F0; physiological direction left-to-right; experimental; PMID:19524112, PMID:19807691, PMID:20385109, PMID:26550943)
- Mus musculus (Mouse): Aspnat (Q3UGX3; physiological direction left-to-right; experimental; PMID:19807691, PMID:20385109, PMID:20643647)
- Rattus norvegicus (Rat): Aspnat (D3ZVU9; physiological direction left-to-right; experimental; PMID:18621030)
- Danio rerio (Zebrafish) (Brachydanio rerio): aspnat (A4IGD2; physiological direction left-to-right; by similarity)
- Xenopus tropicalis (Western clawed frog) (Silurana tropicalis): aspnat (A4II32; physiological direction left-to-right; by similarity)

Literature: PMID:19524112, PMID:19807691

Enzyme classification: EC 2.3.1.17, aspartate N-acetyltransferase
Gene Ontology function: GO:0017188 L-aspartate N-acetyltransferase activity
Cross-references: MetaCyc ASPARTATE-N-ACETYLTRANSFERASE-RXN; Reactome R-HSA-8954468.3; KEGG R00487
Rhea entry RHEA:14165.
